Histamine
Mus musculus, Comparative Toxicogenomics Database, MeSH D006632

Histamine affects the expression of protein:
- Cat, Pcna, Sod1 (PMID 17729160)

Histamine results in increased expression of protein:
- Il18 (PMID 16723495)
- Il6 (PMID 9657254)

Histamine results in decreased expression of mRNA:
- Csf1 (PMID 9657254)

Histamine affects the activity of protein:
- Gast (PMID 12893847)

Histamine results in increased expression of mRNA:
- Il6 (PMID 9657254)

Histamine results in increased activity of protein:
- Taar1 (PMID 19725810)

Interactions in context:
- ADRB2 results in decreased susceptibility to Histamine (PMID 12198331)
- Alprenolol inhibits the reaction [ADRB2 results in decreased susceptibility to Histamine] (PMID 12198331)
- Carvedilol inhibits the reaction [ADRB2 results in decreased susceptibility to Histamine] (PMID 12198331)
- ICI 118551 inhibits the reaction [ADRB2 results in decreased susceptibility to Histamine] (PMID 12198331)
- CHRM3 protein affects the reaction [Histamine results in increased secretion of Acids] (PMID 14724830)
- CHRM3 protein affects the susceptibility to Histamine (PMID 14724830)
- GAST protein affects the abundance of Histamine (PMID 12893847)
- HRH1 protein affects the susceptibility to Histamine (PMID 12095164)
- HRH2 protein affects the reaction [Histamine inhibits the reaction [[Tetradecanoylphorbol Acetate co-treated with Ionomycin] results in increased expression of IFNG protein]] (PMID 19277450)
- HRH2 protein affects the reaction [Histamine inhibits the reaction [[Tetradecanoylphorbol Acetate co-treated with Ionomycin] results in increased expression of IL2 protein]] (PMID 19277450)
- HRH2 protein affects the reaction [Histamine inhibits the reaction [[Tetradecanoylphorbol Acetate co-treated with Ionomycin] results in increased expression of IL4 protein]] (PMID 19277450)
- HRH2 protein affects the reaction [Histamine inhibits the reaction [[Tetradecanoylphorbol Acetate co-treated with Ionomycin] results in increased expression of TNF protein]] (PMID 19277450)
- HRH2 protein affects the reaction [Histamine results in increased expression of IL18 protein] (PMID 16723495)
- Histamine binds to and results in increased activity of HRH3 protein (PMID 12706455)
- [Histamine binds to and results in increased activity of HRH3 protein] which results in increased transport of Calcium (PMID 12706455)
- Histamine inhibits the reaction [[Tetradecanoylphorbol Acetate co-treated with Ionomycin] results in increased expression of IFNG mRNA] (PMID 19277450)
- Histamine inhibits the reaction [[Tetradecanoylphorbol Acetate co-treated with Ionomycin] results in increased expression of IFNG protein] (PMID 19277450)
- Histamine inhibits the reaction [[Tetradecanoylphorbol Acetate co-treated with Ionomycin] results in increased expression of IL2 protein] (PMID 19277450)
- Histamine inhibits the reaction [[Tetradecanoylphorbol Acetate co-treated with Ionomycin] results in increased expression of IL4 protein] (PMID 19277450)
- IL4 protein results in increased susceptibility to Histamine (PMID 12370375)
- [perfluorooctanoic acid results in increased susceptibility to OVAL protein] which results in increased secretion of Histamine (PMID 27682001)
- [Histamine results in increased activity of TAAR1 protein] which results in increased abundance of Cyclic AMP (PMID 19725810)
- Histamine inhibits the reaction [[Tetradecanoylphorbol Acetate co-treated with Ionomycin] results in increased expression of TNF protein] (PMID 19277450)
- UCP2 protein affects the abundance of Histamine (PMID 19846869)
- UCP2 protein affects the secretion of Histamine (PMID 19846869)

Effects on cell and tissue processes:
- Histamine results in increased chemosensory behavior, in Skin (PMID 29669290)
- beta-eudesmol inhibits the reaction [[OVAL protein results in increased histamine biosynthetic process] which results in increased abundance of Histamine], in Serum (PMID 30148989)
- [bisphenol S affects histamine metabolic process] which results in increased abundance of Histamine, in Liver (PMID 31778932)
- hydroxysafflor yellow A inhibits the reaction [[Ovalbumin results in increased histamine secretion] which results in increased secretion of Histamine], in Serum (PMID 37195255)
- [Ovalbumin results in increased histamine secretion] which results in increased secretion of Histamine, in Serum (PMID 37195255)
- perfluorooctanoic acid promotes the reaction [[[OVAL protein results in increased inflammatory response to antigenic stimulus] which results in increased histamine secretion by mast cell] which results in increased secretion of Histamine], in Blood, Mast Cells (PMID 27682001)
- bufotalin inhibits the reaction [[Ovalbumin results in increased histamine secretion involved in inflammatory response] which results in increased secretion of Histamine], in Serum (PMID 36455750)
- cordycepin inhibits the reaction [[Dinitrofluorobenzene results in increased histamine secretion involved in inflammatory response] which results in increased secretion of Histamine], in Serum (PMID 30183461)
- [Dinitrofluorobenzene results in increased histamine secretion involved in inflammatory response] which results in increased secretion of Histamine, in Serum (PMID 30183461)
- [Ovalbumin results in increased histamine secretion involved in inflammatory response] which results in increased secretion of Histamine, in Serum (PMID 36455750)
- [alpha-curcumene results in increased positive regulation of histamine secretion by mast cell] which results in increased secretion of Histamine, in Serum (PMID 40451003)
- Histamine results in decreased regulation of blood pressure, in Blood Vessels (PMID 8341030)
- Histamine results in increased regulation of blood pressure, in Blood Vessels (PMID 8341030)
- Histamine results in decreased regulation of heart rate, in Blood Vessels (PMID 8341030)
- Histamine results in increased regulation of heart rate, in Blood Vessels (PMID 8341030)
- Histamine affects regulation of vascular permeability, in Microvessels (PMID 24448713)
- Histamine affects regulation of vascular permeability, in Animal Structures, Leg (PMID 32061592)
- KIT protein affects the reaction [Histamine affects regulation of vascular permeability], in Animal Structures, Leg (PMID 32061592)
- sodium arsenite promotes the reaction [Histamine affects regulation of vascular permeability], in Microvessels (PMID 24448713)
- [diosbulbin B results in increased response to chemical] which results in increased abundance of Histamine, in Liver (PMID 32148032)
- Histamine results in increased vasodilation, in Skin (PMID 9421440)
